Kisspeptin/kisspeptin receptor system in the ovary
Organism: Homo sapiens. WikiPathways WP4871.
Classified as: female reproductive system disease; protein kinase C (PKC) signaling pathway; ovarian disease; G protein mediated signaling pathway; nuclear factor kappa B signaling pathway; sex steroids signaling pathway; peptide and protein hormone signaling pathway

The signalling pathway of the kisspeptin/kisspeptin receptor interaction in the ovary, including its effects on follicular development, oocyte maturation, ovulation, and steroidogenesis.

How the pathway is wired (the order is not curated; it follows the arrows of the diagram):
1. KISS1 stimulates KISS1R
2. KISS1R stimulates Gq/11 protein signaling (inhibited by (ARRB1, ARRB2))
3. Gq/11 protein signaling stimulates PLCB4
4. Gq/11 protein signaling stimulates (HSD3B1, STAR, CYP11A1) (dashed line)
5. Gq/11 protein signaling stimulates (GDF9, BMP15) (dashed line)
6. Gq/11 protein signaling stimulates NKB (dashed line)
7. Gq/11 protein signaling inhibits FSHR (dashed line)
8. Gq/11 protein signaling stimulates AMH (dashed line)
9. (HSD3B1, STAR, CYP11A1) stimulates Progesterone
10. (GDF9, BMP15) stimulates (MAPK3, MAPK1)
11. (MAPK3, MAPK1) stimulates NFKB1 [nucleus]
12. (MAPK3, MAPK1) is converted to Follicular development (dashed line)
13. (MAPK3, MAPK1) is converted to Ovulation (dashed line)
14. (MAPK3, MAPK1) is converted to Steroidogenesis (dashed line)
15. (MAPK3, MAPK1) is converted to Oocyte maturation (dashed line)
16. NFKB1 [nucleus] -> MMP9 [nucleus] (transcription/translation)
17. MMP9 [nucleus] is converted to Ovulation (dashed line)
18. NKB stimulates (MAPK3, MAPK1)
19. NKB is converted to Steroidogenesis (dashed line)
20. FSHR is converted to Follicular development (dashed line)
21. AMH inhibits Follicular development (dashed line)
22. DAG stimulates (PRKCD, PRKCE, PRKCQ, PRKCB, PRKCA, PRKCH, PRKCG)
23. (PRKCD, PRKCE, PRKCQ, PRKCB, PRKCA, PRKCH, PRKCG) stimulates (HRAS, NRAS, KRAS)
24. (HRAS, NRAS, KRAS) stimulates RAF1
25. RAF1 stimulates (MAP2K1, MAP2K2)
26. (MAP2K1, MAP2K2) stimulates (MAPK3, MAPK1)
27. PIP2 is converted to (DAG, IP3) (catalysed by (PLCB2, PLCB1 (LOC105372522), PLCB4, PLCB3))
28. PIP2 is converted to PIP3 (catalysed by (PIK3CD, PIK3CB, PIK3CA, PIK3CG))
29. PIP3 is converted to (AKT1, AKT2) (catalysed by PDK1)
30. (AKT1, AKT2) stimulates NFKB1 [nucleus]
31. (AKT1, AKT2) is converted to Follicular development (dashed line)
32. (AKT1, AKT2) is converted to Oocyte maturation (dashed line)
33. IP3 stimulates Ca²⁺ [endoplasmic reticulum]
34. Ca²⁺ [endoplasmic reticulum] stimulates (PRKCD, PRKCE, PRKCQ, PRKCB, PRKCA, PRKCH, PRKCG)
35. Ca²⁺ [endoplasmic reticulum] is converted to Oocyte maturation (dashed line)
36. ARRB1 inhibits (MAPK3, MAPK1)
37. ARRB2 stimulates (MAPK3, MAPK1)

Also drawn, without a connecting line: Met; Gene

Members (39): PRKCD, PLCB2, PRKCE, MMP9, HSD3B1, PIK3CD, GDF9, STAR, HRAS, BMP15, PIK3CB, PRKCQ, PRKCB, AKT1, LOC105372522, NFKB1, MAP2K1, RAF1, CYP11A1, AMH, PLCB4, PRKCA, MAP2K2, PRKCH, KISS1, FSHR, NRAS, ARRB1, PDK1, KRAS, PRKCG, MAPK3, AKT2, PLCB3, ARRB2, KISS1R, MAPK1, PIK3CA, PIK3CG

Compounds: NKB (Wikidata Q412604), Met, DAG (CHEBI:18035), PIP2 (CHEBI:18348), PIP3 (CHEBI:16618), Progesterone (CHEBI:17026), Ca²⁺ (CHEBI:29108), IP3 (CHEBI:16595)

Linked pathways: MAPK signaling pathway; PI3K/Akt signaling pathway
Diagram labels: Legend; Metabolite; Gene product; Pathway; Extracellular space; Intracellular space; Protein kinase C; Ras; Raf; Mek; Erk
References:
- Hu KL et al. (2017) Kisspeptin/Kisspeptin Receptor System in the Ovary. Front Endocrinol (Lausanne). PMID 29354093